mitochondria–ER contact site proteins
Organism: Saccharomyces cerevisiae S288C
Type: Gene Ontology causal activity model
Gene products: CPX-3196, FMP27, GEM1, MDM12, MDM34, MMM1, NUM1, TOM70

Activities:
1. activity of MDM34 [direct assay: PMID 37366411]
   occurs in: mitochondria-associated endoplasmic reticulum membrane contact site [PMID 37366411]
2. activity of NUM1 [direct assay: PMID 37366411]
   occurs in: mitochondria-associated endoplasmic reticulum membrane contact site [PMID 37366411]
3. activity of TOM70 [direct assay: PMID 37366411]
   occurs in: mitochondria-associated endoplasmic reticulum membrane contact site [PMID 37366411]
4. activity of GEM1 [direct assay: PMID 37366411]
   occurs in: mitochondria-associated endoplasmic reticulum membrane contact site [PMID 37366411]
5. activity of MDM12 [direct assay: PMID 37366411]
   occurs in: mitochondria-associated endoplasmic reticulum membrane contact site [PMID 37366411]
6. activity of FMP27 [direct assay: PMID 37366411]
   occurs in: mitochondria-associated endoplasmic reticulum membrane contact site [PMID 35015055, PMID 37366411]
7. activity of MMM1 [direct assay: PMID 37366411]
   occurs in: mitochondria-associated endoplasmic reticulum membrane contact site [PMID 37366411]
8. activity of CPX-3196 [direct assay: PMID 39878621]
   occurs in: mitochondria-associated endoplasmic reticulum membrane contact site [PMID 39878621]
Other statements:
- FMP27
- FMP27 (located in endoplasmic reticulum-plasma membrane contact site) [direct assay: PMID 34415038]
- endoplasmic reticulum-plasma membrane contact site